# The Lacticin Q (Lacticin Q) Family (TC 1.C.93)

Transporter Classification Database family. Class 1: Channels/Pores; subclass 1.C: Pore-Forming Toxins (Proteins and Peptides).

Lacticin Q is a peptide-lipid huge toroidal pore-forming bacteriocin produced by Lactococcus lactis QU 5 with antimicrobial activity in the nanomolar range. Lacticin Q induced calcein leakage from negatively charged liposomes. Concomitantly with calcein leakage, lacticin Q translocates from the outer to the inner leaflet of the liposomes within two seconds after initially binding to membrane. Lacticin Q also induced lipid flip-flop. Yoneyama et al., 2009 provided the first evidence for a bacteriocin from Gram-positive bacteria forming a toroidal pore. From liposomes, lacticin Q leaked fluorescence-labeled dextran with a diameter of 4.6 nm and caused leakage of small size proteins such as green fluorescence protein from live bacterial cells. The proposed pore formation model of lacticin Q is as follows: (i) quick binding to outer membrane leaflets; (ii) formation of at least 4.6 nm pores, causing protein leakage with lipid flip-flop, and (iii) migration of lacticin Q molecules from the outer to the inner membrane leaflet.